Organism: Homo sapiens

Causal relations, from stimulus to outcome:
1. IFNGR2 (Interferon gamma receptor 2) [receptor] is a component of IFNGR2/INFGR1 (complex) [receptor].
  Evidence (PMID 19041276; Homo sapiens, macrophage): The activation of this signaling pathway involves the binding of IFN-g to two IFN-g receptor (IFN-gR) subunits, made up of respective IFNgR1:IFNgR2 pairs, which dimerize upon IFN-g binding to form the IFN-gR complex. Two JAKs, JAK1and JAK2,which bind to each IFN-gR subunits, respectively through their N-terminal domains, both become activated by tyrosine phosphorylation in a JAK2-dependent process.
2. STAT3 (Signal transducer and activator of transcription 3) is a component of SMAD2/STAT3/EP300 (complex).
  Evidence (PMID 26194464; Homo sapiens): Thus, pSmad2L (Ser255) forms complex with p300 and STAT3 to bind to the proximal promoter of the Rorc and Il17a genes.
3. SMAD2 (SMAD family member 2) is a component of SMAD2/STAT3/EP300 (complex).
  Evidence (PMID 26194464; Homo sapiens): Thus, pSmad2L (Ser255) forms complex with p300 and STAT3 to bind to the proximal promoter of the Rorc and Il17a genes.
4. TGFB1 (Transforming growth factor beta-1 proprotein) [extracellular] up-regulates the activity of TGFBR1 [receptor] by binding.
  Evidence (PMID 22326956; Homo sapiens): TGF-beta signaling mediates a wide range of biological activities in development and disease. TGF-beta ligands signal through heterodimeric type I and type II receptors (TGF-beta receptor type I [TbetaRI, also known as ALK5 and TGFBR1] and TbetaRII) that are members of the serine/threonine kinase family.
5. IFNG (Interferon gamma) [extracellular] up-regulates the activity of IL6 [extracellular] by transcriptional regulation (indirect).
  Evidence (PMID 9198002; Homo sapiens, keratinocyte cell line): IFN-gamma (10-50 ng/ml) induced IL-6 and IL-8 production dose dependently.
6. IFNG [extracellular] up-regulates IFNGR2 [receptor] by binding.
  Evidence (PMID 7673114; Homo sapiens): Ifn-g Binds to the ifn-g Receptor binding subunit (ifn-gR1;receptor chain 1), a species-specific cell surface transmembrane receptor chain (41, 42). A second transmembrane protein (ifn-gR2) (43 45) is required for signal transduction
7. IL6 (Interleukin-6) [extracellular] up-regulates the activity of IL6ST [receptor] by binding.
  Evidence (PMID 15895091; Homo sapiens, leukemia cell): A crystal structure of the ligand-binding domains of gp130 in complex with human interleukin-6 (il-6) and its a-receptor (il-6ralpha) revealed a hexameric architecture in which the gp130 membrane-distal regions were approximately 100 a apart, in contrast to the close apposition seen between short cytokine receptor complexes.
8. IL6 [extracellular] up-regulates Inflammation (phenotype) (indirect).
  Evidence (PMID 18231581; Homo sapiens): Induction and over-production of proinflammatory cytokines and chemokines, such as IL-6, IL-8, TNF-a and INF-c, were considered to be main mediators in the pathogenesis of SARS
9. IL12A (Interleukin-12 subunit alpha) [extracellular] up-regulates T_cell_activation (phenotype) [extracellular] (indirect).
  Evidence (PMID 10653850; Homo sapiens): IL-12 Synergizes With IL-18 or IL-1beta for IFN-gamma Production From Human T Cells. IL-12 and IL-18 acted in a synergistic manner for the development of T cells into IFN-γ-producing cells without their TCR. Here we show that IL-12 and IL-1beta synergistically induce T cells to proliferate and produce IFN-gamma without their TCR engagement. IL-12 stimulation induced an increase in the proportion of T cells positive for IL-18R engagement.
10. IL12A [extracellular] up-regulates the activity of STAT4 [nuclear factor] by binding.
  Evidence (PMID 11120802; Homo sapiens, Th1 cell): Stat4 activation by IL-12 is required for the function of multiple cytokine pathways that result in IFN-gamma induction.
11. T_cell_activation (phenotype) [extracellular] up-regulates the quantity of IFNG [extracellular] (indirect).
  Evidence (PMID 10653850; Homo sapiens): IL-12 Synergizes With IL-18 or IL-1beta for IFN-gamma Production From Human T Cells. IL-12 and IL-18 acted in a synergistic manner for the development of T cells into IFN-γ-producing cells without their TCR. Here we show that IL-12 and IL-1beta synergistically induce T cells to proliferate and produce IFN-gamma without their TCR engagement. IL-12 stimulation induced an increase in the proportion of T cells positive for IL-18R engagement.
12. 9-cis-retinoic acid (chemical) up-regulates the activity of FOXP3 [nuclear factor] by transcriptional regulation (indirect).
  Evidence (PMID 18684916; Homo sapiens, culture condition:CD4+ cell): RA enhances TGF-β signaling by increasing the expression and phosphorylation of Smad3 and this translates into increased Foxp3 expression.
13. LCK (Tyrosine-protein kinase Lck) up-regulates the activity of CD3 (complex) by phosphorylation.
  Evidence (PMID 8626561; Homo sapiens): The binding of Lck to the tyrosine-phosphorylated zeta chain of the TcR would serve to strengthen the interaction of the associated CD4 and the TcR complex, leading to increased avidity for the antigen-major histocompatibility protein complex
14. LCK up-regulates the activity of TCR (complex) [receptor] by phosphorylation.
  Evidence (PMID 2470098; Mus musculus): Last, we demonstrate directly that members of the CD3 complex, including the gamma, delta, and epsilon chains, as well as a putative zeta subunit, can be phosphorylated at tyrosine residues by the CD4/CD8.p56lck complex.
15. AP1 (complex: FOS, JUN) [nuclear factor] up-regulates the activity of CD3 (complex) by binding.
  Evidence (PMID 16473826; Homo sapiens): When T cells encounter antigens via the T cell antigen receptor (TCR), information about the quantity and quality of antigen engagement is relayed to the intracellular signal transduction machinery. The TCR itself lacks a significant intracellular domain. Instead, it is associated with CD3 molecules that contain intracellular signaling domains that couple the TCR/CD3 complex to the downstream signaling machinery.
16. AP1 (complex) [nuclear factor] up-regulates the activity of Immune_response (phenotype) (indirect).
  Evidence (PMID 21561061; Homo sapiens): AP-1 regulates transcription of many genes involved in viralpathogenesis, including pro-inflammatory and antiviral cytokineslike IL-6,33IL-8,34RANTES,35MCP-1,19interferons,9etc., thatare characteristic of an infection. SARS pathology is the result ofan exacerbated pro-inflammatory immune response by cytokinesin the lungs of patients and in infected animal models.
17. TGFBR1 (TGF-beta receptor type-1) [receptor] up-regulates the activity of SMAD3 by phosphorylation.
  Evidence (PMID 19701891; Homo sapiens): The binding of TGF‐β1 to its receptor complex activates the intracellular kinase domain of TGF‐βRII, which leads to the phosphorylation and activation of Smad2, Smad3 and Smad4 as well as non‐Smad proteins (Smad‐independent pathway)
18. TGFBR1 [receptor] up-regulates ERK1/2 (protein family) (indirect).
  Evidence (PMID 26194464; Homo sapiens): TbRI phosphorylates not only the C-termini of R-Smads but also activates various protein kinases including mitogen-activated protein kinases (MAPKs): extracellular signal regulated kinase (ERK), c-Jun N-terminal kinase (JNK) and p38 MAPK (p38), which then phosphorylate the variable linker regions of R-Smad
19. IL6ST (Interleukin-6 receptor subunit beta) [receptor] up-regulates JAK1 by binding.
  Evidence (PMID 24710148; Homo sapiens): The binding of lif to the lifr induces its heterodimerization with gp130. The formation of this complex results in the activation of the receptor-associated janus kinases (jaks), in the phosphorylation of receptor docking sites, and finally in the recruitment of src homology-2 (sh2) domain containing proteins such as stat3 (signal transducer and activator of transcription 3).
20. STAT4 (Signal transducer and activator of transcription 4) [nuclear factor] up-regulates the activity of IFNG [extracellular] by transcriptional regulation (indirect).
  Evidence (PMID 32226303; Homo sapiens, Th1 cell): STAT4 increases IFNγ production and Th1 cell differentiation
21. FOXP3 (Forkhead box protein P3) [nuclear factor] increases the expression of IL10 [extracellular] by transcriptional regulation (indirect).
  Evidence (PMID 24315995; Homo sapiens, T-lymphocyte): FoxP3, a lineage-specification factor, executes its multiple activities mostly through transcriptional regulation of target genes. We identified an interleukin-10 (IL-10)-producing FoxP3(+) T regulatory cell population that contributes to IL-10-dependent type 2 cytokine bias in breast-cancer patients. Although genetic ablation of FOXP3 inhibited IL10 transcription, genome-wide analysis ruled out its role as a transcription factor for IL10
22. FOXP3 [nuclear factor] up-regulates T-reg_differentiation (phenotype) (indirect).
  Evidence (PMID 15785758; Homo sapiens): Viewed as a whole, the available data demonstrate essential involvement of Foxp3 in the development and function of CD4 + CD25 + T reg cells.
23. IFNGR2/INFGR1 (complex: IFNGR1, IFNGR2) [receptor] up-regulates the activity of STAT1 [nuclear factor] by binding.
  Evidence (PMID 23898330; Homo sapiens): In the classical model of IFNgamma signaling, dimeric IFNgamma cross-links the IFNGR1 receptor subunit that results in allosteric changes in receptor cytoplasmic domain. This results in movement of JAK2 from receptor subunit IFNGR2 to IFNGR1. The JAKs autophosphorylate and then phosphorylate IFNGR1 cytoplasmic domain. This results in binding, phosphorylation, and dimer formation of STAT1_. The dimeric STAT1_ dissociates from receptor and undergoes nuclear translocation via an intrinsic NLS for specific gene activation
24. JAK1 (Tyrosine-protein kinase JAK1) up-regulates the activity of STAT3 by binding.
  Evidence (PMID 24710148; Homo sapiens): The binding of lif to the lifr induces its heterodimerization with gp130. The formation of this complex results in the activation of the receptor-associated janus kinases (jaks), in the phosphorylation of receptor docking sites, and finally in the recruitment of src homology-2 (sh2) domain containing proteins such as stat3 (signal transducer and activator of transcription 3).
25. SMAD3 (SMAD family member 3) up-regulates FOXP3 [nuclear factor].
  Evidence (PMID 19701891; Homo sapiens): TGF-beta1-activated Smad3 plays a major role in the expression of Foxp3, since TGF-beta1-induced-Treg generation from Smad3(-/-) mice is markedly reduced and abolished by inactivating Smad2
26. ERK1/2 (protein family: MAPK3, MAPK1) up-regulates SMAD2 by phosphorylation at Ser255 (ELSPTTLsPVNHSLD).
  Evidence (PMID 26194464; Homo sapiens): Taken together, ERK-mediated Smad2 linker phosphorylation is responsible for TH17 differentiation
27. STAT3 down-regulates FOXP3 [nuclear factor] (indirect).
  Evidence (PMID 18156621; Homo sapiens): Our results demonstrate that IL-27 inhibits the acquisition of the Treg phenotype at the level of Foxp3. The inhibitory effect of IL-27 on Treg generation was at least partially signal transducer and activator of transcription 3 (STAT3) dependent as examined by targeted STAT3 protein inhibition using small interfering RNA (siRNA)
28. STAT3 up-regulates RORC [nuclear factor] (indirect).
  Evidence (PMID 18454151; Homo sapiens): The inflammatory cytokines IL-6, IL-21 and IL-23 share signaling pathways by activating both STAT1 and STAT3, while IL-1beta is thought to activate the kinases IRAK1 and IRAK2 through recruitment of the adaptor MyD88. Thus, STAT3 is likely to be a common denominator in the induction of RORgammaT and IL-17 expression
29. STAT1 (Signal transducer and activator of transcription 1-alpha/beta) [nuclear factor] up-regulates TBX21 (indirect).
  Evidence (PMID 16386358; Homo sapiens): T-bet is a transcription factor detected in Th1, but not in Th0 or Th2 cells. Its expression is up-regulated by IFN-gamma, through a STAT-1-dependent mechanism
30. STAT1 [nuclear factor] down-regulates Proliferation (phenotype) (indirect).
  Evidence (PMID 21433395; Homo sapiens): The signal transducer and activator of transcription (STAT) family of transcription factors transduce signals from a variety of extracellular stimuli, and are important mediators of inflammation, cell survival, differentiation, and proliferation. STATs are activated in response to growth factors, cytokines, and G-CSF binding to cell surface receptor tyrosine kinases. Although structurally similar, the seven STAT family members possess diverse biological roles. For example, STAT1 activation is pro-inflammatory and anti-proliferative, while STAT3 activation is anti-inflammatory and pro-apoptotic.
31. TBX21 (T-box transcription factor TBX21) down-regulates IL4 [extracellular] by transcriptional regulation (indirect).
  Evidence (PMID 17541280; Homo sapiens, T-lymphocyte): IL-4 gene transcription is inhibited by T-bet via the suppression of its promoter activity, independently of IFN-gamma. T-bet facilitates Th1 differentiation through not only upregulation of IFN-gamma, but also downregulation of IL-4 gene transcription
32. TBX21 represses the expression of IL10 [extracellular] by transcriptional regulation (indirect).
  Evidence (PMID 20154735; Mus musculus, T-lymphocyte): Similarly, an increase in IL-10 expression was observed in mice deficient for the TH1 cell-specific transcription factor T-bet (also known as TBX21) that were infected with M.tuberculosis, suggesting that T-bet might have a role in the negative regulation of IL-10 expression by TH1 cells
33. TBX21 increases the expression of IFNG [extracellular] by transcriptional regulation (indirect).
  Evidence (PMID 17541280): T-bet is crucially implicated in Th1 differentiation due to its strong promoting activity for IFN-gamma gene transcription
34. TBX21 down-regulates GATA3 [nuclear factor] (indirect).
  Evidence (PMID 16386358; Homo sapiens): Conversely, T-bet is capable of inhibiting GATA-3 (Szabo et al., 2000). The mutual inhibition between GATA-3 and T-bet ensures that Th1 and Th2 cells express one or the other molecule (T-bet in Th1, and GATA-3 in Th2), but not both
35. SMAD2/STAT3/EP300 (complex: STAT3, EP300, SMAD2) up-regulates RORC [nuclear factor].
  Evidence (PMID 26194464; Homo sapiens): Thus, pSmad2L (Ser255) forms complex with p300 and STAT3 to bind to the proximal promoter of the Rorc and Il17a genes.
36. RORC (Nuclear receptor ROR-gamma) [nuclear factor] up-regulates Th17 (phenotype) (indirect).
  Evidence (PMID 16990136; Homo sapiens): Our results demonstrate that RORgt is the transcription factor that directs the differentiation of inflammatory Th17 cells
37. GATA3 (Trans-acting T-cell-specific transcription factor GATA-3) [nuclear factor] increases the expression of IL4 [extracellular] by transcriptional regulation (indirect).
  Evidence (PMID 12876556; Homo sapiens, T-lymphocyte): Initiation of transcription of the gene encoding IL-4 in naive T(H) cells is regulated by the T(H) 2-specific transcription factor GATA3

Genes: CD247, CD3D, CD3E, CD3G, EP300, FOS, FOXP3, GATA3, IFNG, IFNGR1, IFNGR2, IL10, IL12A, IL4, IL6, IL6ST, JAK1, JUN, LCK, MAPK1, MAPK3, RORC, SMAD2, SMAD3, STAT1, STAT3, STAT4, TBX21, TGFB1, TGFBR1, TRAC, TRBC1

Pathway: Crohn_Lymphocyte
SIGNOR pathway: SIGNOR-CROHN_LYMPHOCYTE

In Crohn's disease, IL-12 production by antigen-presenting cells (APCs) in lymphocytes promotes Th1 development through the transcription factors STAT4 and T-bet, with IFN-γ production, while inflammatory cytokines such as IL-1, IL-6, and IL-23 direct maturation towards Th17.